# References for The Ion-translocating Microbial Rhodopsin (MR) Family (TC 3.E.1) (part 1 of 2)

Adam, S. and A.N. Bondar. (2018). Mechanism by which water and protein electrostatic interactions control proton transfer at the active site of channelrhodopsin. PLoS One 13: e0201298.
Andrew, S.M., C.M. Moreno, K. Plumb, B. Hassanzadeh, L. Gomez-Consarnau, S.N. Smith, O. Schofield, S. Yoshizawa, T. Fujiwara, W.G. Sunda, B.M. Hopkinson, A.N. Septer, and A. Marchetti. (2023). Widespread use of proton-pumping rhodopsin in Antarctic phytoplankton. Proc. Natl. Acad. Sci. USA 120: e2307638120.
Astashkin, R., K. Kovalev, S. Bukhdruker, S. Vaganova, A. Kuzmin, A. Alekseev, T. Balandin, D. Zabelskii, I. Gushchin, A. Royant, D. Volkov, G. Bourenkov, E. Koonin, M. Engelhard, E. Bamberg, and V. Gordeliy. (2022). Structural insights into light-driven anion pumping in cyanobacteria. Nat Commun 13: 6460.
Bada Juarez, J.F., P.J. Judge, S. Adam, D. Axford, J. Vinals, J. Birch, T.O.C. Kwan, K.K. Hoi, H.Y. Yen, A. Vial, P.E. Milhiet, C.V. Robinson, I. Schapiro, I. Moraes, and A. Watts. (2021). Structures of the archaerhodopsin-3 transporter reveal that disordering of internal water networks underpins receptor sensitization. Nat Commun 12: 629.
Bamann, C., R. Gueta, S. Kleinlogel, G. Nagel, and E. Bamberg. (2010). Structural guidance of the photocycle of channelrhodopsin-2 by an interhelical hydrogen bond. Biochemistry 49: 267-278.
Béjà, O., L. Aravind, E.V. Koonin, M.T. Suzuki, A. Hadd, L.P. Nguyen, S.B. Jovanovich, C.M. Gates, R.A. Feldman, J. L. Spudich, E.N. Spudich, and E.F. DeLong. (2000). Bacterial rhodopsin: evidence for a new type of phototrophy in the sea. Science 289: 1902-1906.
Berndt, A., M. Prigge, D. Gradmann, and P. Hegemann. (2010). Two open states with progressive proton selectivities in the branched channelrhodopsin-2 photocycle. Biophys. J. 98: 753-761.
Bertsova, Y.V., A.V. Bogachev, and V.P. Skulachev. (2015). Proteorhodopsin from Dokdonia sp. PRO95 is a light-driven Na+-pump. Biochemistry (Mosc) 80: 449-454.
Besaw, J.E., W.L. Ou, T. Morizumi, B.T. Eger, J.D. Sanchez Vasquez, J.H.Y. Chu, A. Harris, L.S. Brown, R.J.D. Miller, and O.P. Ernst. (2020). The crystal structures of a chloride-pumping microbial rhodopsin and its proton-pumping mutant illuminate proton transfer determinants. J. Biol. Chem. 295: 14793-14804.
Bieszke, J.A., E.L. Braun, L.E. Bean, S. Kang, D.O. Natvig, and K.A. Borkovich. (1999). The nop-1 gene of Neurospora crassa encodes a seven transmembrane helix retinal-binding protein homologous to archaeal rhodopsins. Proc. Natl. Acad. Sci. USA 96: 8034-8039.
Bieszke, J.A., L. Li, and K.A. Borkovich. (2007). The fungal opsin gene nop-1 is negatively-regulated by a component of the blue light sensing pathway and influences conidiation-specific gene expression in Neurospora crassa. Curr. Genet. 52: 149-157.
Bratanov, D., K. Kovalev, J.P. Machtens, R. Astashkin, I. Chizhov, D. Soloviov, D. Volkov, V. Polovinkin, D. Zabelskii, T. Mager, I. Gushchin, T. Rokitskaya, Y. Antonenko, A. Alekseev, V. Shevchenko, N. Yutin, R. Rosselli, C. Baeken, V. Borshchevskiy, G. Bourenkov, A. Popov, T. Balandin, G. Büldt, D.J. Manstein, F. Rodriguez-Valera, C. Fahlke, E. Bamberg, E. Koonin, and V. Gordeliy. (2019). Unique structure and function of viral rhodopsins. Nat Commun 10: 4939.
Broecker, J., B.T. Eger, and O.P. Ernst. (2017). Crystallogenesis of Membrane Proteins Mediated by Polymer-Bounded Lipid Nanodiscs. Structure 25: 384-392.
Brown, L.S. (2004). Fungal rhodopsins and opsin-related proteins: eukaryotic homologues of bacteriorhodopsin with unknown functions. Photochem. Photobiol. Sci. 3: 555-565.
Brown, L.S., A.K. Dioumaev, J.K. Lanyi, E.N. Spudich, and J.L. Spudich. (2001). Photochemical reaction cycle and proton transfers in Neurospora rhodopsin. J. Biol. Chem. 276: 32495-32505.
Cheng, J., W. Zhang, S. Zhou, X. Ran, Y. Shang, G.V. Lo, Y. Dou, and S. Yuan. (2021). The effect on ion channel of different protonation states of E90 in channelrhodopsin-2: a molecular dynamics simulation. RSC Adv 11: 14542-14551.
Cho, S.G., J.G. Shim, K. Choun, S. Meas, K.W. Kang, J.H. Kim, H.S. Cho, and K.H. Jung. (2021). Discovery of a new light-driven Li/Na-pumping rhodopsin with DTG motif. J Photochem Photobiol B 223: 112285.
da Silva, G.F., B.R. Goblirsch, A.L. Tsai, and J.L. Spudich. (2015). Cation-Specific Conformations in a Dual-Function Ion-Pumping Microbial Rhodopsin. Biochemistry 54: 3950-3959.
Daicho, K.M., Y. Hirono-Hara, H. Kikukawa, K. Tamura, and K.Y. Hara. (2024). Engineering yeast with a light-driven proton pump system in the vacuolar membrane. Microb Cell Fact 23: 4.
Deaton, J., J. Sun, A. Holzenburg, D.K. Struck, J. Berry, and R. Young. (2004). Functional bacteriorhodopsin is efficiently solubilized and delivered to membranes by the chaperonin GroEL. Proc. Natl. Acad. Sci. USA 101: 2281-2286.
Dong, B., L. Sánchez-Magraner, and H. Luecke. (2016). Structure of an Inward Proton-Transporting Anabaena Sensory Rhodopsin Mutant: Mechanistic Insights. Biophys. J. 111: 963-972.
Frassanito, A.M., L. Barsanti, V. Passarelli, V. Evangelista, and P. Gualtieri. (2010). A rhodopsin-like protein in Cyanophora paradoxa: gene sequence and protein immunolocalization. Cell Mol Life Sci 67: 965-971.
Freier, E., S. Wolf, and K. Gerwert. (2011). Proton transfer via a transient linear water-molecule chain in a membrane protein. Proc. Natl. Acad. Sci. USA 108: 11435-11439.
Friedrich, T., S. Geibel, R. Kalmbach, I. Chizhov, K. Ataka, J. Heberle, M. Engelhard, and E. Bamberg. (2002). Proteorhodopsin is a light-driven proton pump with variable vectorality. J. Mol. Biol. 321: 821-838.
Fu, H.Y., Y.C. Lin, Y.N. Chang, H. Tseng, C.C. Huang, K.C. Liu, C.S. Huang, C.W. Su, R.R. Weng, Y.Y. Lee, W.V. Ng, and C.S. Yang. (2010). A novel six-rhodopsin system in a single archaeon. J. Bacteriol. 192: 5866-5873.
Gao, S., J. Nagpal, M.W. Schneider, V. Kozjak-Pavlovic, G. Nagel, and A. Gottschalk. (2015). Optogenetic manipulation of cGMP in cells and animals by the tightly light-regulated guanylyl-cyclase opsin CyclOp. Nat Commun 6: 8046.
Gautier, A. and D. Nietlispach. (2012). Solution NMR Studies of Integral Polytopic α-Helical Membrane Proteins: The Structure Determination of the Seven-Helix Transmembrane Receptor Sensory Rhodopsin II, pSRII. Methods Mol Biol 914: 25-45.
Gautier, A., H.R. Mott, M.J. Bostock, J.P. Kirkpatrick, and D. Nietlispach. (2010). Structure determination of the seven-helix transmembrane receptor sensory rhodopsin II by solution NMR spectroscopy. Nat Struct Mol Biol 17: 768-774.
Gerwert, K. (2017). Channelrhodopsin reveals its dark secrets. Science 358: 1000-1001.
Gordeliy, V.I., J. Labahn, R. Moukhametzianov, R. Efremov, J. Granzin, R. Schlesinger, G. Buldt, T. Savopol, A.J. Scheidig, J.P. Klare, and M. Engelhard. (2002). Molecular basis of transmembrane signalling by sensory rhodopsin II-transducer complex. Nature 419: 484-487.
Govorunova, E.G., E.N. Spudich, C.E. Lane, O.A. Sineshchekov, and J.L. Spudich. (2011). New channelrhodopsin with a red-shifted spectrum and rapid kinetics from Mesostigma viride. MBio 2: e115-11511.
Govorunova, E.G., O.A. Sineshchekov, H. Li, Y. Wang, L.S. Brown, A. Palmateer, M. Melkonian, S. Cheng, E. Carpenter, J. Patterson, G.K. Wong, and J.L. Spudich. (2021). Cation and Anion Channelrhodopsins: Sequence Motifs and Taxonomic Distribution. mBio e0165621. [Epub: Ahead of Print]
Govorunova, E.G., O.A. Sineshchekov, R. Janz, X. Liu, and J.L. Spudich. (2015). NEUROSCIENCE. Natural light-gated anion channels: A family of microbial rhodopsins for advanced optogenetics. Science 349: 647-650.
Hasegawa, M., T. Hosaka, K. Kojima, Y. Nishimura, Y. Nakajima, T. Kimura-Someya, M. Shirouzu, Y. Sudo, and S. Yoshizawa. (2020). A unique clade of light-driven proton-pumping rhodopsins evolved in the cyanobacterial lineage. Sci Rep 10: 16752.
Hashimoto, K., A.R. Choi, Y. Furutani, K.H. Jung, and H. Kandori. (2010). Low-temperature FTIR study of Gloeobacter rhodopsin: presence of strongly hydrogen-bonded water and long-range structural protein perturbation upon retinal photoisomerization. Biochemistry 49: 3343-3350.
Hatakeyama, A., E. Sugano, T. Sayama, Y. Watanabe, T. Suzuki, K. Tabata, Y. Endo, T. Sakajiri, T. Fukuda, T. Ozaki, and H. Tomita. (2023). Properties of a Single Amino Acid Residue in the Third Transmembrane Domain Determine the Kinetics of Ambient Light-Sensitive Channelrhodopsin. Int J Mol Sci 24:.
Hayashi, T., S. Yasuda, K. Suzuki, T. Akiyama, K. Kanehara, K. Kojima, M. Tanabe, R. Kato, T. Senda, Y. Sudo, T. Murata, and M. Kinoshita. (2020). How Does a Microbial Rhodopsin RxR Realize Its Exceptionally High Thermostability with the Proton-Pumping Function Being Retained? J Phys Chem B 124: 990-1000.
Higuchi, A., W. Shihoya, M. Konno, T. Ikuta, H. Kandori, K. Inoue, and O. Nureki. (2021). Crystal structure of schizorhodopsin reveals mechanism of inward proton pumping. Proc. Natl. Acad. Sci. USA 118:.
Höler, S., D. Degreif, F. Stix, S. Yang, S. Gao, G. Nagel, A. Moroni, G. Thiel, A. Bertl, and O. Rauh. (2023). Tailoring baker's yeast Saccharomyces cerevisiae for functional testing of channelrhodopsin. PLoS One 18: e0280711.
Huang, S., L. Shen, M.R.G. Roelfsema, D. Becker, and R. Hedrich. (2023). Light-gated channelrhodopsin sparks proton-induced calcium release in guard cells. Science 382: 1314-1318.
Idnurm, A. and B.J. Howlett. (2001). Characterization of an opsin gene from the ascomycete Leptosphaeria maculans. Genome 44: 167-171.
Idzhilova, O.S., G.R. Smirnova, L.E. Petrovskaya, D.A. Kolotova, M.A. Ostrovsky, and A.Y. Malyshev. (2022). Cationic Channelrhodopsin from the Alga Platymonas subcordiformis as a Promising Optogenetic Tool. Biochemistry (Mosc) 87: 1327-1334.
Ihara, K., T. Umemura, I. Katagiri, T. Kitajima-Ihara, Y. Sugiyama, Y. Kimura, and Y. Mukohata. (1999). Evolution of the archaeal rhodopsins: evolution rate changes by gene duplication and functional differentiation. J. Mol. Biol. 285: 163-174.
Iimura, Y. and K. Tatsumi. (1997). Isolation of mRNAs induced by a hazardous chemical in white-rot fungus, Coriolus versicolor, by differential display. FEBS Lett. 412: 370-374.
Imasheva, E.S., S.P. Balashov, A.R. Choi, K.H. Jung, and J.K. Lanyi. (2009). Reconstitution of Gloeobacter violaceus rhodopsin with a light-harvesting carotenoid antenna. Biochemistry 48: 10948-10955.
Inada, M., M. Kinoshita, A. Sumino, S. Oiki, and N. Matsumori. (2019). A concise method for quantitative analysis of interactions between lipids and membrane proteins. Anal Chim Acta 1059: 103-112.
Inoue, K., S. Tahara, Y. Kato, S. Takeuchi, T. Tahara, and H. Kandori. (2018). Spectroscopic Study of Proton-Transfer Mechanism of Inward Proton-Pump Rhodopsin, Parvularcula oceani Xenorhodopsin. J Phys Chem B. [Epub: Ahead of Print]
Inoue, K., T. Tsukamoto, and Y. Sudo. (2014). Molecular and evolutionary aspects of microbial sensory rhodopsins. Biochim. Biophys. Acta. 1837: 562-577.
Inoue, K., Y. Kato, and H. Kandori. (2015). Light-driven ion-translocating rhodopsins in marine bacteria. Trends Microbiol. 23: 91-98.
Inoue, K., Y. Nomura, and H. Kandori. (2016). Asymmetric Functional Conversion of Eubacterial Light-driven Ion Pumps. J. Biol. Chem. 291: 9883-9893.
Ishizuka, T., K. Suzuki, M. Konno, K. Shibata, Y. Kawasaki, H. Akiyama, T. Murata, and K. Inoue. (2024). Light-driven anion-pumping rhodopsin with unique cytoplasmic anion-release mechanism. J. Biol. Chem. 300: 107797.
Jacobson, D.R., L. Uyetake, and T.T. Perkins. (2020). Membrane-Protein Unfolding Intermediates Detected with Enhanced Precision Using a Zigzag Force Ramp. Biophys. J. 118: 667-675.
Jahnke, J.P., M.N. Idso, S. Hussain, M.J.N. Junk, J.M. Fisher, D.D. Phan, S. Han, and B.F. Chmelka. (2018). Functionally Active Membrane Proteins Incorporated in Mesostructured Silica Films. J. Am. Chem. Soc. 140: 3892-3906.
Jardón-Valadez, E., A.N. Bondar, and D.J. Tobias. (2014). Electrostatic interactions and hydrogen bond dynamics in chloride pumping by halorhodopsin. Biochim. Biophys. Acta. 1837: 1964-1972.
Jin, Y., N. Friedman, M. Sheves, T. He, and D. Cahen. (2006). Bacteriorhodopsin (bR) as an electronic conduction medium: current transport through bR-containing monolayers. Proc. Natl. Acad. Sci. USA 103: 8601-8606.
Jung, K.-H., V.D. Trivedi, and J.L. Spudich. (2003). Demonstration of a sensory rhodopsin in eubacteria. Mol. Microbiol. 47: 1513-1522.
Kamo, N., K. Shimono, M. Iwamoto, and Y. Sudo. (2001). Photochemistry and photoinduced proton-transfer by pharaonis phoborhodopsin. Biochemistry (Mosc) 66: 1277-1282.
Kamo, N., T. Hashiba, T. Kikukawa, T. Araiso, K. Ihara, and T. Nara. (2006). A light-driven proton pump from Haloterrigena turkmenica: functional expression in Escherichia coli membrane and coupling with a H+ co-transporter. Biochem. Biophys. Res. Commun. 341: 285-290.
Kandori, H. (2020). Biophysics of rhodopsins and optogenetics. Biophys Rev 12: 355-361.
Kandori, H. (2021). History and Perspectives of Ion-Transporting Rhodopsins. Adv Exp Med Biol 1293: 3-19.
Kandori, H. and N. Kamo. (2002). [Crystal structure of phoborhodopsin: mechanisms of color tuning and signal transduction]. Tanpakushitsu Kakusan Koso 47: 620-625.
Kanehara, K., S. Yoshizawa, T. Tsukamoto, and Y. Sudo. (2017). A phylogenetically distinctive and extremely heat stable light-driven proton pump from the eubacterium Rubrobacter xylanophilus DSM 9941. Sci Rep 7: 44427.
Kao, Y.M., C.H. Cheng, M.L. Syue, H.Y. Huang, I.C. Chen, T.Y. Yu, and L.K. Chu. (2019). Photochemistry of Bacteriorhodopsin with Various Oligomeric Statuses in Controlled Membrane Mimicking Environments: A Spectroscopic Study from Femtoseconds to Milliseconds. J Phys Chem B 123: 2032-2039.
Kato, H.E., K. Inoue, R. Abe-Yoshizumi, Y. Kato, H. Ono, M. Konno, S. Hososhima, T. Ishizuka, M.R. Hoque, H. Kunitomo, J. Ito, S. Yoshizawa, K. Yamashita, M. Takemoto, T. Nishizawa, R. Taniguchi, K. Kogure, A.D. Maturana, Y. Iino, H. Yawo, R. Ishitani, H. Kandori, and O. Nureki. (2015). Structural basis for Na+ transport mechanism by a light-driven Na+ pump. Nature 521: 48-53.
Keshmiri Neghab, H., M.H. Soheilifar, A.A. Saboury, B. Goliaei, J. Hong, and G. Esmaeeli Djavid. (2021). Optogenetic Stimulation of Primary Cardiomyocytes Expressing ChR2. J Lasers Med Sci 12: e32.
Khangholi, N., M. Finkler, R. Seemann, A. Ott, and J.B. Fleury. (2021). Photoactivation of Cell-Free Expressed Archaerhodopsin-3 in a Model Cell Membrane. Int J Mol Sci 22:.
Kikuchi, C., H. Kurane, T. Watanabe, M. Demura, T. Kikukawa, and T. Tsukamoto. (2021). Preference of Proteomonas sulcata anion channelrhodopsin for NO revealed using a pH electrode method. Sci Rep 11: 7908.
Kikukawa, T. (2021). Unique Cl pump rhodopsin with close similarity to H pump rhodopsin. Biophys Physicobiol 18: 317-326.
Kim, H.A., H.J. Kim, J. Park, A.R. Choi, K. Heo, H. Jeong, K.H. Jung, Y.J. Seok, P. Kim, and S.J. Lee. (2017). An evolutionary optimization of a rhodopsin-based phototrophic metabolism in Escherichia coli. Microb Cell Fact 16: 111.
Kim, Y.H., G. Leriche, K. Diraviyam, T. Koyanagi, K. Gao, D. Onofrei, J. Patterson, A. Guha, N. Gianneschi, G.P. Holland, M.K. Gilson, M. Mayer, D. Sept, and J. Yang. (2019). Entropic effects enable life at extreme temperatures. Sci Adv 5: eaaw4783.
Kimura, H., C.R. Young, A. Martinez, and E.F. Delong. (2011). Light-induced transcriptional responses associated with proteorhodopsin-enhanced growth in a marine flavobacterium. ISME J 5: 1641-1651.
Kishi, K.E., Y.S. Kim, M. Fukuda, M. Inoue, T. Kusakizako, P.Y. Wang, C. Ramakrishnan, E.F.X. Byrne, E. Thadhani, J.M. Paggi, T.E. Matsui, K. Yamashita, T. Nagata, M. Konno, S. Quirin, M. Lo, T. Benster, T. Uemura, K. Liu, M. Shibata, N. Nomura, S. Iwata, O. Nureki, R.O. Dror, K. Inoue, K. Deisseroth, and H.E. Kato. (2022). Structural basis for channel conduction in the pump-like channelrhodopsin ChRmine. Cell 185: 672-689.e23.
Ko, L.N., G.Z. Lim, X.R. Chen, C.J. Cai, K.T. Liu, and C.S. Yang. (2022). HwMR is a novel magnesium-associated protein. Biophys. J. 121: 2781-2793.
Kojima, K. and Y. Sudo. (2023). Convergent evolution of animal and microbial rhodopsins. RSC Adv 13: 5367-5381.
Kojima, K., H.C. Watanabe, S. Doi, N. Miyoshi, M. Kato, H. Ishikita, and Y. Sudo. (2018). Mutational analysis of the conserved carboxylates of anion channelrhodopsin-2 (ACR2) expressed in and their roles in anion transport. Biophys Physicobiol 15: 179-188.
Kolbe, M., H. Besir, L. Essen, and D. Oesterhelt. (2000). Structure of the light-driven chloride pump halorhodopsin at 1.8 Å resolution. Science 288: 1390-1396.
Kouyama, T., S. Kanada, Y. Takeguchi, A. Narusawa, M. Murakami, and K. Ihara. (2010). Crystal structure of the light-driven chloride pump halorhodopsin from Natronomonas pharaonis. J. Mol. Biol. 396: 564-579.
Kovalev, K., F. Tsybrov, A. Alekseev, V. Shevchenko, D. Soloviov, S. Siletsky, G. Bourenkov, M. Agthe, M. Nikolova, D. von Stetten, R. Astashkin, S. Bukhdruker, I. Chizhov, A. Royant, A. Kuzmin, I. Gushchin, R. Rosselli, F. Rodriguez-Valera, N. Ilyinskiy, A. Rogachev, V. Borshchevskiy, T.R. Schneider, E. Bamberg, and V. Gordeliy. (2023). Mechanisms of inward transmembrane proton translocation. Nat Struct Mol Biol 30: 970-979.
Kralj, J.M., D.R. Hochbaum, A.D. Douglass, and A.E. Cohen. (2011). Electrical spiking in Escherichia coli probed with a fluorescent voltage-indicating protein. Science 333: 345-348.
Kuan, G. and M.H. Saier, Jr. (1994). Phylogenetic relationships among bacteriorhodopsins. Res. Microbiol. 145: 273-285.
Kurihara, M., V. Thiel, H. Takahashi, K. Kojima, D.M. Ward, D.A. Bryant, M. Sakai, S. Yoshizawa, and Y. Sudo. (2023). Identification of a Functionally Efficient and Thermally Stable Outward Sodium-Pumping Rhodopsin (BeNaR) from a Thermophilic Bacterium. Chem Pharm Bull (Tokyo) 71: 154-164.
Kwon, S.K., S.H. Jun, and J.F. Kim. (2020). Omega Rhodopsins: A Versatile Class of Microbial Rhodopsins. J Microbiol Biotechnol 30: 633-641.
Lanyi, J.K. and B. Schobert. (2003). Mechanism of proton transport in bacteriorhodopsin from crystallographic structures of the K, L, M1, M2, and M2' intermediates of the photocycle. J. Mol. Biol. 328: 439-450.
Lanyi, J.K. and B. Schobert. (2004). Local-global conformational coupling in a heptahelical membrane protein: transport mechanism from crystal structures of the nine states in the bacteriorhodopsin photocycle. Biochemistry 43: 3-8.
Lanyi, J.K. and S.P. Balashov. (2008). Xanthorhodopsin: a bacteriorhodopsin-like proton pump with a carotenoid antenna. Biochim. Biophys. Acta. 1777: 684-688.
Lee KA., Lee SS., Kim SY., Choi AR., Lee JH. and Jung KH. (2015). Mistic-fused expression of algal rhodopsins in Escherichia coli and its photochemical properties. Biochim Biophys Acta. 1850(9):1694-703.
Lee, J.W. (2023). Transient protonic capacitor: Explaining the bacteriorhodopsin membrane experiment of Heberle et al. 1994. Biophys Chem 300: 107072. [Epub: Ahead of Print]
Leighton, R.E. and R.R. Frontiera. (2023). Quantifying Bacteriorhodopsin Activity as a Function of its Local Environment with a Raman-Based Assay. J Phys Chem B 127: 8833-8841.
Li, H., C.Y. Huang, E.G. Govorunova, O.A. Sineshchekov, A. Yi, K.J. Rothschild, M. Wang, L. Zheng, and J.L. Spudich. (2021). The crystal structure of bromide-bound ACR1 reveals a pre-activated state in the transmembrane anion tunnel. Elife 10:.
Lórenz-Fonfría, V.A., C. Bamann, T. Resler, R. Schlesinger, E. Bamberg, and J. Heberle. (2015). Temporal evolution of helix hydration in a light-gated ion channel correlates with ion conductance. Proc. Natl. Acad. Sci. USA 112: E5796-5804.
Lórenz-Fonfría, V.A., T. Resler, N. Krause, M. Nack, M. Gossing, G. Fischer von Mollard, C. Bamann, E. Bamberg, R. Schlesinger, and J. Heberle. (2013). Transient protonation changes in channelrhodopsin-2 and their relevance to channel gating. Proc. Natl. Acad. Sci. USA 110: E1273-1281.
Luecke, H., B. Schobert, H.-T. Richter, J.-P. Cartailler, and J.K. Lanyi. (1999). Structural changes in bacteriorhodopsin during ion transport at 2 angstrom resolution. Science 286: 255-260.
Luecke, H., B. Schobert, J. Stagno, E.S. Imasheva, J.M. Wang, S.P. Balashov, and J.K. Lanyi. (2008). Crystallographic structure of xanthorhodopsin, the light-driven proton pump with a dual chromophore. Proc. Natl. Acad. Sci. USA 105: 16561-16565.
Luecke, H., H.-T. Richter, and J.K. Lanyi. (1998). Proton transfer pathways in bacteriorhodopsin at 2.3 angstrom resolution. Science 280: 1934-1937.
Luo, T.J., R. Soong, E. Lan, B. Dunn, and C. Montemagno. (2005). Photo-induced proton gradients and ATP biosynthesis produced by vesicles encapsulated in a silica matrix. Nat Mater 4: 220-224.
Makino, Y., I. Kawamura, T. Okitsu, A. Wada, N. Kamo, Y. Sudo, K. Ueda, and A. Naito. (2018). Retinal Configuration of ppR Intermediates Revealed by Photoirradiation Solid-State NMR and DFT. Biophys. J. 115: 72-83.
Maturana, A., S. Arnaudeau, S. Ryser, B. Banfi, J.P. Hossle, W. Schlegel, K.-H. Krause, and N. Demaurex. (2001). Heme histidine ligands within gp91phox modulate proton conduction by the phagocyte NADPH oxidase. J. Biol. Chem. 276: 30277-30284.
Mei, G., C.M. Cavini, N. Mamaeva, P. Wang, W.J. DeGrip, and K.J. Rothschild. (2021). Optical Switching Between Long-lived States of Opsin Transmembrane Voltage Sensors. Photochem Photobiol. [Epub: Ahead of Print]
Mizutani, Y. (2021). Concerted Motions and Molecular Function: What Physical Chemistry We Can Learn from Light-Driven Ion-Pumping Rhodopsins. J Phys Chem B 125: 11812-11819.